MNXR193352: L-arginine aminodihydrolase (L-ornithine-forming)

Reaction: CO2 (MNXM13) + 2 NH4(+) (MNXM729302) + L-ornithine (MNXM741175) = 2 H(+) (MNXM1) + L-arginine (MNXM739527) + 2 H2O (WATER)
Mass and charge balanced.
Compounds:
- CO2 (MNXM13; chebi:16526), CO2, charge 0, SMILES O=C=O
- NH4(+) (MNXM729302; chebi:28938), H4N, charge 1, SMILES [H][N+]([H])([H])[H]
- L-ornithine (MNXM741175; chebi:46911), C5H13N2O2, charge 1, SMILES [NH3+]CCC[C@H]([NH3+])C(=O)[O-]
- H(+) (MNXM1; mnx:PROTON), H, charge 1, SMILES [H+]
- L-arginine (MNXM739527; chebi:32682), C6H15N4O2, charge 1, SMILES NC(=[NH2+])NCCC[C@H]([NH3+])C(=O)[O-]
- H2O (WATER; mnx:WATER), H2O, charge 0, SMILES [H]O[H]
EC numbers: 3.5.3.27 (arginine dihydrolase); 3.5.3.M1

The same reaction in each source database:
- KEGG R13308 (L-arginine aminodihydrolase (L-ornithine-forming)): L-Arginine + 2 H2O <=> L-Ornithine + CO2 + 2 Ammonia
- MetaCyc RXN-21710: L-arginine + 2 H2O + 2 H+ => L-ornithine + CO2 + 2 ammonium
- Rhea 78779: L-arginine + 2 H2O + 2 H(+) = L-ornithine + 2 NH4(+) + CO2
